GTS-21 has cell-specific anti-inflammatory effects independent of A7 nicotinic acetylcholine receptors
GTS-21 has cell-specific anti-inflammatory effects independent of α7 nicotinic acetylcholine receptors. Brijesh K. Garg, et al. PLoS One. 2019;14(4):e0214942. PMC6448884, F5

Top panel: GTS-21 was unable to suppress TNF-induced secreted alkaline phosphatase in a α7 nAChR and NFκB-SEAP expressing GH4C1 cell system. Bottom panel: GTS-21 reduced LPS-induced TNF and IL6 levels through both an α7 nAChR-dependent and an α7 nAChR-independent mechanism in primary mouse macrophages. In both cases, activation of the NFkB pathway leads to phosphorylation of IkB, and dimerization and translocation of two subunits of cytoplasmic NFκB (usually p50 and p65) to the nucleus to act as a transcription factor (Lawrence et al., 2009). In spite of the common NFkB pathway, the immediate effects of TNF and LPS differ in terms of the receptors and linkage to NFkB signaling, where GTS-21 non-nicotinic receptor actions may be taking place.

Possible Homo sapiens genes, matched automatically to the figure's text: TNF, TLR4, MYD88, TRAF2, TRAF6, IL6
